Organism: Saccharomyces cerevisiae S288C
Source: YHTP2008, clusters from affinity purification and mass spectrometry

Subunits:
- VIP1
- YGR017W

Complex: High-throughput cluster 358